Caption: c-MET/HGF signal transduction pathways in SCLC. A schematic diagram to illustrate the versatile signalling functions of c-MET/HGF pathway in SCLC regulating various biological functions of the cells, including cytoskeletal functions, cell proliferation and differentiation, survival, and apoptosis is shown. Various potential serine, threonine and tyrosine phosphorylation sites on the signalling phosphoprotein intermediates are included. ⊕=stimulatory; ⊖=inhibitory.
Paper: Downstream signalling and specific inhibition of c-MET/HGF pathway in small cell lung cancer: implications for tumour invasion. P C Ma, et al. Br J Cancer. 2007 Aug 6;97(3):368-377. PMC2360323, F3
Pathway figure: c-MET/HGF signal transduction pathways in SCLC
